Curated chemical-gene interactions, Comparative Toxicogenomics Database (part 6 of 110)
Organism: Homo sapiens

- [NOG protein co-treated with Valproic Acid co-treated with the compound co-treated with 4-(5-benzo(1,3)dioxol-5-yl-4-pyridin-2-yl-1H-imidazol-2-yl)benzamide] results in increased expression of APH1B mRNA (PMID 27188386)
- [NOG protein co-treated with Valproic Acid co-treated with the compound co-treated with 4-(5-benzo(1,3)dioxol-5-yl-4-pyridin-2-yl-1H-imidazol-2-yl)benzamide] results in increased expression of API5 mRNA (PMID 27188386)
- [NOG protein co-treated with Phenylmercuric Acetate co-treated with the compound co-treated with 4-(5-benzo(1,3)dioxol-5-yl-4-pyridin-2-yl-1H-imidazol-2-yl)benzamide] results in increased expression of APLP2 mRNA (PMID 27188386)
- [NOG protein co-treated with mercuric bromide co-treated with the compound co-treated with 4-(5-benzo(1,3)dioxol-5-yl-4-pyridin-2-yl-1H-imidazol-2-yl)benzamide] results in increased expression of APOA1 mRNA (PMID 27188386)
- [NOG protein co-treated with Phenylmercuric Acetate co-treated with the compound co-treated with 4-(5-benzo(1,3)dioxol-5-yl-4-pyridin-2-yl-1H-imidazol-2-yl)benzamide] results in increased expression of APOA1 mRNA (PMID 27188386)
- [NOG protein co-treated with mercuric bromide co-treated with the compound co-treated with 4-(5-benzo(1,3)dioxol-5-yl-4-pyridin-2-yl-1H-imidazol-2-yl)benzamide] results in increased expression of APOA2 mRNA (PMID 27188386)
- [NOG protein co-treated with p-Chloromercuribenzoic Acid co-treated with the compound co-treated with 4-(5-benzo(1,3)dioxol-5-yl-4-pyridin-2-yl-1H-imidazol-2-yl)benzamide] results in increased expression of APOA2 mRNA (PMID 27188386)
- [NOG protein co-treated with Phenylmercuric Acetate co-treated with the compound co-treated with 4-(5-benzo(1,3)dioxol-5-yl-4-pyridin-2-yl-1H-imidazol-2-yl)benzamide] results in increased expression of APOA2 mRNA (PMID 27188386)
- [NOG protein co-treated with Phenylmercuric Acetate co-treated with the compound co-treated with 4-(5-benzo(1,3)dioxol-5-yl-4-pyridin-2-yl-1H-imidazol-2-yl)benzamide] results in increased expression of APOB mRNA (PMID 27188386)
- [NOG protein co-treated with entinostat co-treated with the compound co-treated with 4-(5-benzo(1,3)dioxol-5-yl-4-pyridin-2-yl-1H-imidazol-2-yl)benzamide] results in increased expression of APOBEC3B mRNA (PMID 27188386)
- [NOG protein co-treated with Panobinostat co-treated with the compound co-treated with 4-(5-benzo(1,3)dioxol-5-yl-4-pyridin-2-yl-1H-imidazol-2-yl)benzamide] results in increased expression of APOBEC3B mRNA (PMID 27188386)
- [NOG protein co-treated with Valproic Acid co-treated with the compound co-treated with 4-(5-benzo(1,3)dioxol-5-yl-4-pyridin-2-yl-1H-imidazol-2-yl)benzamide] results in increased expression of APOBEC3B mRNA (PMID 27188386)
- [NOG protein co-treated with entinostat co-treated with the compound co-treated with 4-(5-benzo(1,3)dioxol-5-yl-4-pyridin-2-yl-1H-imidazol-2-yl)benzamide] results in increased expression of APOE mRNA (PMID 27188386)
- [NOG protein co-treated with Thimerosal co-treated with the compound co-treated with 4-(5-benzo(1,3)dioxol-5-yl-4-pyridin-2-yl-1H-imidazol-2-yl)benzamide] results in decreased expression of APOH mRNA (PMID 27188386)
- [NOG protein co-treated with entinostat co-treated with the compound co-treated with 4-(5-benzo(1,3)dioxol-5-yl-4-pyridin-2-yl-1H-imidazol-2-yl)benzamide] results in decreased expression of APOLD1 mRNA (PMID 27188386)
- [NOG protein co-treated with Phenylmercuric Acetate co-treated with the compound co-treated with 4-(5-benzo(1,3)dioxol-5-yl-4-pyridin-2-yl-1H-imidazol-2-yl)benzamide] results in increased expression of APOLD1 mRNA (PMID 27188386)
- [NOG protein co-treated with Phenylmercuric Acetate co-treated with the compound co-treated with 4-(5-benzo(1,3)dioxol-5-yl-4-pyridin-2-yl-1H-imidazol-2-yl)benzamide] results in decreased expression of APOM mRNA (PMID 27188386)
- [NOG protein co-treated with Valproic Acid co-treated with the compound co-treated with 4-(5-benzo(1,3)dioxol-5-yl-4-pyridin-2-yl-1H-imidazol-2-yl)benzamide] results in decreased expression of APOM mRNA (PMID 27188386)
- the compound inhibits the reaction [Hydrogen inhibits the reaction [APP protein results in decreased expression of FOXO3 protein]] (PMID 26271894)
- the compound inhibits the reaction [Hydrogen inhibits the reaction [APP protein results in decreased expression of SIRT1 protein]] (PMID 26271894)
- the compound inhibits the reaction [Resveratrol results in decreased expression of APP protein modified form] (PMID 20080969)
- [NOG protein co-treated with trichostatin A co-treated with the compound co-treated with 4-(5-benzo(1,3)dioxol-5-yl-4-pyridin-2-yl-1H-imidazol-2-yl)benzamide] results in decreased expression of APPBP2 mRNA (PMID 27188386)
- [NOG protein co-treated with trichostatin A co-treated with the compound co-treated with 4-(5-benzo(1,3)dioxol-5-yl-4-pyridin-2-yl-1H-imidazol-2-yl)benzamide] results in decreased expression of APPL2 mRNA (PMID 27188386)
- [NOG protein co-treated with Phenylmercuric Acetate co-treated with the compound co-treated with 4-(5-benzo(1,3)dioxol-5-yl-4-pyridin-2-yl-1H-imidazol-2-yl)benzamide] results in increased expression of AQP4-AS1 mRNA (PMID 27188386)
- [NOG protein co-treated with trichostatin A co-treated with the compound co-treated with 4-(5-benzo(1,3)dioxol-5-yl-4-pyridin-2-yl-1H-imidazol-2-yl)benzamide] results in decreased expression of AR mRNA (PMID 27188386)
- [NOG protein co-treated with Valproic Acid co-treated with the compound co-treated with 4-(5-benzo(1,3)dioxol-5-yl-4-pyridin-2-yl-1H-imidazol-2-yl)benzamide] results in decreased expression of AR mRNA (PMID 27188386)
- [NOG protein co-treated with Vorinostat co-treated with the compound co-treated with 4-(5-benzo(1,3)dioxol-5-yl-4-pyridin-2-yl-1H-imidazol-2-yl)benzamide] results in decreased expression of AR mRNA (PMID 27188386)
- [NOG protein co-treated with mercuric bromide co-treated with the compound co-treated with 4-(5-benzo(1,3)dioxol-5-yl-4-pyridin-2-yl-1H-imidazol-2-yl)benzamide] affects the expression of ARAP2 mRNA (PMID 27188386)
- [NOG protein co-treated with Panobinostat co-treated with the compound co-treated with 4-(5-benzo(1,3)dioxol-5-yl-4-pyridin-2-yl-1H-imidazol-2-yl)benzamide] results in increased expression of ARAP2 mRNA (PMID 27188386)
- [NOG protein co-treated with p-Chloromercuribenzoic Acid co-treated with the compound co-treated with 4-(5-benzo(1,3)dioxol-5-yl-4-pyridin-2-yl-1H-imidazol-2-yl)benzamide] results in increased expression of ARAP2 mRNA (PMID 27188386)
- [NOG protein co-treated with Phenylmercuric Acetate co-treated with the compound co-treated with 4-(5-benzo(1,3)dioxol-5-yl-4-pyridin-2-yl-1H-imidazol-2-yl)benzamide] affects the expression of ARAP2 mRNA (PMID 27188386)
- [NOG protein co-treated with trichostatin A co-treated with the compound co-treated with 4-(5-benzo(1,3)dioxol-5-yl-4-pyridin-2-yl-1H-imidazol-2-yl)benzamide] results in increased expression of ARAP2 mRNA (PMID 27188386)
- [NOG protein co-treated with Valproic Acid co-treated with the compound co-treated with 4-(5-benzo(1,3)dioxol-5-yl-4-pyridin-2-yl-1H-imidazol-2-yl)benzamide] affects the expression of ARAP2 mRNA (PMID 27188386)
- [NOG protein co-treated with Valproic Acid co-treated with the compound co-treated with 4-(5-benzo(1,3)dioxol-5-yl-4-pyridin-2-yl-1H-imidazol-2-yl)benzamide] results in decreased expression of ARAP3 mRNA (PMID 27188386)
- [NOG protein co-treated with trichostatin A co-treated with the compound co-treated with 4-(5-benzo(1,3)dioxol-5-yl-4-pyridin-2-yl-1H-imidazol-2-yl)benzamide] results in decreased expression of ARB2A mRNA (PMID 27188386)
- [NOG protein co-treated with Phenylmercuric Acetate co-treated with the compound co-treated with 4-(5-benzo(1,3)dioxol-5-yl-4-pyridin-2-yl-1H-imidazol-2-yl)benzamide] results in increased expression of AREG mRNA (PMID 27188386)
- [NOG protein co-treated with p-Chloromercuribenzoic Acid co-treated with the compound co-treated with 4-(5-benzo(1,3)dioxol-5-yl-4-pyridin-2-yl-1H-imidazol-2-yl)benzamide] results in increased expression of ARF1 mRNA (PMID 27188386)
- [NOG protein co-treated with trichostatin A co-treated with the compound co-treated with 4-(5-benzo(1,3)dioxol-5-yl-4-pyridin-2-yl-1H-imidazol-2-yl)benzamide] results in decreased expression of ARFGAP3 mRNA (PMID 27188386)
- [NOG protein co-treated with Panobinostat co-treated with the compound co-treated with 4-(5-benzo(1,3)dioxol-5-yl-4-pyridin-2-yl-1H-imidazol-2-yl)benzamide] results in decreased expression of ARFGEF3 mRNA (PMID 27188386)
- [NOG protein co-treated with Phenylmercuric Acetate co-treated with the compound co-treated with 4-(5-benzo(1,3)dioxol-5-yl-4-pyridin-2-yl-1H-imidazol-2-yl)benzamide] results in decreased expression of ARFGEF3 mRNA (PMID 27188386)
- [NOG protein co-treated with trichostatin A co-treated with the compound co-treated with 4-(5-benzo(1,3)dioxol-5-yl-4-pyridin-2-yl-1H-imidazol-2-yl)benzamide] results in decreased expression of ARFIP1 mRNA (PMID 27188386)
- [NOG protein co-treated with trichostatin A co-treated with the compound co-treated with 4-(5-benzo(1,3)dioxol-5-yl-4-pyridin-2-yl-1H-imidazol-2-yl)benzamide] results in decreased expression of ARG2 mRNA (PMID 27188386)
- [NOG protein co-treated with trichostatin A co-treated with the compound co-treated with 4-(5-benzo(1,3)dioxol-5-yl-4-pyridin-2-yl-1H-imidazol-2-yl)benzamide] results in decreased expression of ARGLU1 mRNA (PMID 27188386)
- [NOG protein co-treated with Valproic Acid co-treated with the compound co-treated with 4-(5-benzo(1,3)dioxol-5-yl-4-pyridin-2-yl-1H-imidazol-2-yl)benzamide] results in decreased expression of ARGLU1 mRNA (PMID 27188386)
- [NOG protein co-treated with Panobinostat co-treated with the compound co-treated with 4-(5-benzo(1,3)dioxol-5-yl-4-pyridin-2-yl-1H-imidazol-2-yl)benzamide] results in decreased expression of ARHGAP15 mRNA (PMID 27188386)
- [NOG protein co-treated with Phenylmercuric Acetate co-treated with the compound co-treated with 4-(5-benzo(1,3)dioxol-5-yl-4-pyridin-2-yl-1H-imidazol-2-yl)benzamide] results in decreased expression of ARHGAP15 mRNA (PMID 27188386)
- [NOG protein co-treated with trichostatin A co-treated with the compound co-treated with 4-(5-benzo(1,3)dioxol-5-yl-4-pyridin-2-yl-1H-imidazol-2-yl)benzamide] results in decreased expression of ARHGAP15 mRNA (PMID 27188386)
- [NOG protein co-treated with Valproic Acid co-treated with the compound co-treated with 4-(5-benzo(1,3)dioxol-5-yl-4-pyridin-2-yl-1H-imidazol-2-yl)benzamide] results in decreased expression of ARHGAP15 mRNA (PMID 27188386)
- [NOG protein co-treated with mercuric bromide co-treated with the compound co-treated with 4-(5-benzo(1,3)dioxol-5-yl-4-pyridin-2-yl-1H-imidazol-2-yl)benzamide] results in increased expression of ARHGAP18 mRNA (PMID 27188386)
- [NOG protein co-treated with Panobinostat co-treated with the compound co-treated with 4-(5-benzo(1,3)dioxol-5-yl-4-pyridin-2-yl-1H-imidazol-2-yl)benzamide] results in increased expression of ARHGAP18 mRNA (PMID 27188386)
- [NOG protein co-treated with Phenylmercuric Acetate co-treated with the compound co-treated with 4-(5-benzo(1,3)dioxol-5-yl-4-pyridin-2-yl-1H-imidazol-2-yl)benzamide] results in increased expression of ARHGAP18 mRNA (PMID 27188386)
- [NOG protein co-treated with trichostatin A co-treated with the compound co-treated with 4-(5-benzo(1,3)dioxol-5-yl-4-pyridin-2-yl-1H-imidazol-2-yl)benzamide] results in increased expression of ARHGAP18 mRNA (PMID 27188386)
- [NOG protein co-treated with Valproic Acid co-treated with the compound co-treated with 4-(5-benzo(1,3)dioxol-5-yl-4-pyridin-2-yl-1H-imidazol-2-yl)benzamide] results in increased expression of ARHGAP18 mRNA (PMID 27188386)
- [NOG protein co-treated with Vorinostat co-treated with the compound co-treated with 4-(5-benzo(1,3)dioxol-5-yl-4-pyridin-2-yl-1H-imidazol-2-yl)benzamide] results in increased expression of ARHGAP18 mRNA (PMID 27188386)
- [NOG protein co-treated with Phenylmercuric Acetate co-treated with the compound co-treated with 4-(5-benzo(1,3)dioxol-5-yl-4-pyridin-2-yl-1H-imidazol-2-yl)benzamide] results in decreased expression of ARHGAP19 mRNA (PMID 27188386)
- [NOG protein co-treated with trichostatin A co-treated with the compound co-treated with 4-(5-benzo(1,3)dioxol-5-yl-4-pyridin-2-yl-1H-imidazol-2-yl)benzamide] results in decreased expression of ARHGAP19 mRNA (PMID 27188386)
- [NOG protein co-treated with Phenylmercuric Acetate co-treated with the compound co-treated with 4-(5-benzo(1,3)dioxol-5-yl-4-pyridin-2-yl-1H-imidazol-2-yl)benzamide] results in decreased expression of ARHGAP22 mRNA (PMID 27188386)
- [NOG protein co-treated with Phenylmercuric Acetate co-treated with the compound co-treated with 4-(5-benzo(1,3)dioxol-5-yl-4-pyridin-2-yl-1H-imidazol-2-yl)benzamide] results in increased expression of ARHGAP23 mRNA (PMID 27188386)
- [NOG protein co-treated with belinostat co-treated with the compound co-treated with 4-(5-benzo(1,3)dioxol-5-yl-4-pyridin-2-yl-1H-imidazol-2-yl)benzamide] results in increased expression of ARHGAP24 mRNA (PMID 27188386)
- [NOG protein co-treated with Panobinostat co-treated with the compound co-treated with 4-(5-benzo(1,3)dioxol-5-yl-4-pyridin-2-yl-1H-imidazol-2-yl)benzamide] results in increased expression of ARHGAP24 mRNA (PMID 27188386)
- [NOG protein co-treated with Phenylmercuric Acetate co-treated with the compound co-treated with 4-(5-benzo(1,3)dioxol-5-yl-4-pyridin-2-yl-1H-imidazol-2-yl)benzamide] results in increased expression of ARHGAP24 mRNA (PMID 27188386)
- [NOG protein co-treated with Valproic Acid co-treated with the compound co-treated with 4-(5-benzo(1,3)dioxol-5-yl-4-pyridin-2-yl-1H-imidazol-2-yl)benzamide] results in decreased expression of ARHGAP24 mRNA (PMID 27188386)
- [NOG protein co-treated with Vorinostat co-treated with the compound co-treated with 4-(5-benzo(1,3)dioxol-5-yl-4-pyridin-2-yl-1H-imidazol-2-yl)benzamide] results in increased expression of ARHGAP24 mRNA (PMID 27188386)
- [NOG protein co-treated with Phenylmercuric Acetate co-treated with the compound co-treated with 4-(5-benzo(1,3)dioxol-5-yl-4-pyridin-2-yl-1H-imidazol-2-yl)benzamide] results in increased expression of ARHGAP28 mRNA (PMID 27188386)
- [NOG protein co-treated with Valproic Acid co-treated with the compound co-treated with 4-(5-benzo(1,3)dioxol-5-yl-4-pyridin-2-yl-1H-imidazol-2-yl)benzamide] results in increased expression of ARHGAP28 mRNA (PMID 27188386)
- [NOG protein co-treated with entinostat co-treated with the compound co-treated with 4-(5-benzo(1,3)dioxol-5-yl-4-pyridin-2-yl-1H-imidazol-2-yl)benzamide] results in decreased expression of ARHGAP29 mRNA (PMID 27188386)
- [NOG protein co-treated with Valproic Acid co-treated with the compound co-treated with 4-(5-benzo(1,3)dioxol-5-yl-4-pyridin-2-yl-1H-imidazol-2-yl)benzamide] results in increased expression of ARHGAP29 mRNA (PMID 27188386)
- [NOG protein co-treated with entinostat co-treated with the compound co-treated with 4-(5-benzo(1,3)dioxol-5-yl-4-pyridin-2-yl-1H-imidazol-2-yl)benzamide] results in increased expression of ARHGAP42 mRNA (PMID 27188386)
- [NOG protein co-treated with Phenylmercuric Acetate co-treated with the compound co-treated with 4-(5-benzo(1,3)dioxol-5-yl-4-pyridin-2-yl-1H-imidazol-2-yl)benzamide] results in increased expression of ARHGAP42 mRNA (PMID 27188386)
- [NOG protein co-treated with Phenylmercuric Acetate co-treated with the compound co-treated with 4-(5-benzo(1,3)dioxol-5-yl-4-pyridin-2-yl-1H-imidazol-2-yl)benzamide] results in decreased expression of ARHGAP45 mRNA (PMID 27188386)
- [NOG protein co-treated with entinostat co-treated with the compound co-treated with 4-(5-benzo(1,3)dioxol-5-yl-4-pyridin-2-yl-1H-imidazol-2-yl)benzamide] results in decreased expression of ARHGAP5 mRNA (PMID 27188386)
- [NOG protein co-treated with Panobinostat co-treated with the compound co-treated with 4-(5-benzo(1,3)dioxol-5-yl-4-pyridin-2-yl-1H-imidazol-2-yl)benzamide] results in decreased expression of ARHGAP5 mRNA (PMID 27188386)
- [NOG protein co-treated with trichostatin A co-treated with the compound co-treated with 4-(5-benzo(1,3)dioxol-5-yl-4-pyridin-2-yl-1H-imidazol-2-yl)benzamide] results in decreased expression of ARHGAP5 mRNA (PMID 27188386)
- [NOG protein co-treated with Valproic Acid co-treated with the compound co-treated with 4-(5-benzo(1,3)dioxol-5-yl-4-pyridin-2-yl-1H-imidazol-2-yl)benzamide] results in decreased expression of ARHGAP5 mRNA (PMID 27188386)
- [NOG protein co-treated with Phenylmercuric Acetate co-treated with the compound co-treated with 4-(5-benzo(1,3)dioxol-5-yl-4-pyridin-2-yl-1H-imidazol-2-yl)benzamide] results in increased expression of ARHGAP5-AS1 mRNA (PMID 27188386)
- [NOG protein co-treated with Panobinostat co-treated with the compound co-treated with 4-(5-benzo(1,3)dioxol-5-yl-4-pyridin-2-yl-1H-imidazol-2-yl)benzamide] results in increased expression of ARHGAP6 mRNA (PMID 27188386)
- [NOG protein co-treated with trichostatin A co-treated with the compound co-treated with 4-(5-benzo(1,3)dioxol-5-yl-4-pyridin-2-yl-1H-imidazol-2-yl)benzamide] results in increased expression of ARHGAP6 mRNA (PMID 27188386)
- [NOG protein co-treated with Valproic Acid co-treated with the compound co-treated with 4-(5-benzo(1,3)dioxol-5-yl-4-pyridin-2-yl-1H-imidazol-2-yl)benzamide] results in increased expression of ARHGAP6 mRNA (PMID 27188386)
- [NOG protein co-treated with Vorinostat co-treated with the compound co-treated with 4-(5-benzo(1,3)dioxol-5-yl-4-pyridin-2-yl-1H-imidazol-2-yl)benzamide] results in increased expression of ARHGAP6 mRNA (PMID 27188386)
- [NOG protein co-treated with entinostat co-treated with the compound co-treated with 4-(5-benzo(1,3)dioxol-5-yl-4-pyridin-2-yl-1H-imidazol-2-yl)benzamide] results in increased expression of ARHGAP9 mRNA (PMID 27188386)
- [NOG protein co-treated with mercuric bromide co-treated with the compound co-treated with 4-(5-benzo(1,3)dioxol-5-yl-4-pyridin-2-yl-1H-imidazol-2-yl)benzamide] results in increased expression of ARHGDIB mRNA (PMID 27188386)
- [NOG protein co-treated with Phenylmercuric Acetate co-treated with the compound co-treated with 4-(5-benzo(1,3)dioxol-5-yl-4-pyridin-2-yl-1H-imidazol-2-yl)benzamide] results in increased expression of ARHGDIB mRNA (PMID 27188386)
- [NOG protein co-treated with Valproic Acid co-treated with the compound co-treated with 4-(5-benzo(1,3)dioxol-5-yl-4-pyridin-2-yl-1H-imidazol-2-yl)benzamide] results in increased expression of ARHGDIB mRNA (PMID 27188386)
- [NOG protein co-treated with Valproic Acid co-treated with the compound co-treated with 4-(5-benzo(1,3)dioxol-5-yl-4-pyridin-2-yl-1H-imidazol-2-yl)benzamide] results in decreased expression of ARHGEF2 mRNA (PMID 27188386)
- [NOG protein co-treated with mercuric bromide co-treated with the compound co-treated with 4-(5-benzo(1,3)dioxol-5-yl-4-pyridin-2-yl-1H-imidazol-2-yl)benzamide] results in decreased expression of ARHGEF25 mRNA (PMID 27188386)
- [NOG protein co-treated with Phenylmercuric Acetate co-treated with the compound co-treated with 4-(5-benzo(1,3)dioxol-5-yl-4-pyridin-2-yl-1H-imidazol-2-yl)benzamide] results in decreased expression of ARHGEF25 mRNA (PMID 27188386)
- [NOG protein co-treated with Phenylmercuric Acetate co-treated with the compound co-treated with 4-(5-benzo(1,3)dioxol-5-yl-4-pyridin-2-yl-1H-imidazol-2-yl)benzamide] results in decreased expression of ARHGEF26 mRNA (PMID 27188386)
- [NOG protein co-treated with p-Chloromercuribenzoic Acid co-treated with the compound co-treated with 4-(5-benzo(1,3)dioxol-5-yl-4-pyridin-2-yl-1H-imidazol-2-yl)benzamide] results in increased expression of ARHGEF28 mRNA (PMID 27188386)
- [NOG protein co-treated with entinostat co-treated with the compound co-treated with 4-(5-benzo(1,3)dioxol-5-yl-4-pyridin-2-yl-1H-imidazol-2-yl)benzamide] results in increased expression of ARHGEF3 mRNA (PMID 27188386)
- [NOG protein co-treated with Phenylmercuric Acetate co-treated with the compound co-treated with 4-(5-benzo(1,3)dioxol-5-yl-4-pyridin-2-yl-1H-imidazol-2-yl)benzamide] results in increased expression of ARHGEF3 mRNA (PMID 27188386)
- [NOG protein co-treated with trichostatin A co-treated with the compound co-treated with 4-(5-benzo(1,3)dioxol-5-yl-4-pyridin-2-yl-1H-imidazol-2-yl)benzamide] results in increased expression of ARHGEF3 mRNA (PMID 27188386)
- [NOG protein co-treated with Valproic Acid co-treated with the compound co-treated with 4-(5-benzo(1,3)dioxol-5-yl-4-pyridin-2-yl-1H-imidazol-2-yl)benzamide] results in increased expression of ARHGEF3 mRNA (PMID 27188386)
- [NOG protein co-treated with Vorinostat co-treated with the compound co-treated with 4-(5-benzo(1,3)dioxol-5-yl-4-pyridin-2-yl-1H-imidazol-2-yl)benzamide] results in increased expression of ARHGEF3 mRNA (PMID 27188386)
- [NOG protein co-treated with belinostat co-treated with the compound co-treated with 4-(5-benzo(1,3)dioxol-5-yl-4-pyridin-2-yl-1H-imidazol-2-yl)benzamide] results in decreased expression of ARHGEF37 mRNA (PMID 27188386)
- [NOG protein co-treated with Phenylmercuric Acetate co-treated with the compound co-treated with 4-(5-benzo(1,3)dioxol-5-yl-4-pyridin-2-yl-1H-imidazol-2-yl)benzamide] results in decreased expression of ARHGEF4 mRNA (PMID 27188386)
- [NOG protein co-treated with trichostatin A co-treated with the compound co-treated with 4-(5-benzo(1,3)dioxol-5-yl-4-pyridin-2-yl-1H-imidazol-2-yl)benzamide] results in decreased expression of ARHGEF4 mRNA (PMID 27188386)
- [NOG protein co-treated with Valproic Acid co-treated with the compound co-treated with 4-(5-benzo(1,3)dioxol-5-yl-4-pyridin-2-yl-1H-imidazol-2-yl)benzamide] results in decreased expression of ARHGEF4 mRNA (PMID 27188386)
- [NOG protein co-treated with Vorinostat co-treated with the compound co-treated with 4-(5-benzo(1,3)dioxol-5-yl-4-pyridin-2-yl-1H-imidazol-2-yl)benzamide] results in decreased expression of ARHGEF4 mRNA (PMID 27188386)
- [NOG protein co-treated with p-Chloromercuribenzoic Acid co-treated with the compound co-treated with 4-(5-benzo(1,3)dioxol-5-yl-4-pyridin-2-yl-1H-imidazol-2-yl)benzamide] results in increased expression of ARHGEF40 mRNA (PMID 27188386)
- [NOG protein co-treated with Valproic Acid co-treated with the compound co-treated with 4-(5-benzo(1,3)dioxol-5-yl-4-pyridin-2-yl-1H-imidazol-2-yl)benzamide] results in decreased expression of ARHGEF40 mRNA (PMID 27188386)
- [NOG protein co-treated with mercuric bromide co-treated with the compound co-treated with 4-(5-benzo(1,3)dioxol-5-yl-4-pyridin-2-yl-1H-imidazol-2-yl)benzamide] results in decreased expression of ARHGEF9 mRNA (PMID 27188386)
- [NOG protein co-treated with p-Chloromercuribenzoic Acid co-treated with the compound co-treated with 4-(5-benzo(1,3)dioxol-5-yl-4-pyridin-2-yl-1H-imidazol-2-yl)benzamide] results in decreased expression of ARHGEF9 mRNA (PMID 27188386)
- [NOG protein co-treated with Phenylmercuric Acetate co-treated with the compound co-treated with 4-(5-benzo(1,3)dioxol-5-yl-4-pyridin-2-yl-1H-imidazol-2-yl)benzamide] results in decreased expression of ARHGEF9 mRNA (PMID 27188386)
- [NOG protein co-treated with methylmercuric chloride co-treated with the compound co-treated with 4-(5-benzo(1,3)dioxol-5-yl-4-pyridin-2-yl-1H-imidazol-2-yl)benzamide] results in increased expression of ARID1A mRNA (PMID 27188386)
- [NOG protein co-treated with trichostatin A co-treated with the compound co-treated with 4-(5-benzo(1,3)dioxol-5-yl-4-pyridin-2-yl-1H-imidazol-2-yl)benzamide] results in decreased expression of ARID2 mRNA (PMID 27188386)
- [NOG protein co-treated with Valproic Acid co-treated with the compound co-treated with 4-(5-benzo(1,3)dioxol-5-yl-4-pyridin-2-yl-1H-imidazol-2-yl)benzamide] results in decreased expression of ARID2 mRNA (PMID 27188386)
- [NOG protein co-treated with Phenylmercuric Acetate co-treated with the compound co-treated with 4-(5-benzo(1,3)dioxol-5-yl-4-pyridin-2-yl-1H-imidazol-2-yl)benzamide] results in increased expression of ARID3A mRNA (PMID 27188386)
- [NOG protein co-treated with mercuric bromide co-treated with the compound co-treated with 4-(5-benzo(1,3)dioxol-5-yl-4-pyridin-2-yl-1H-imidazol-2-yl)benzamide] results in increased expression of ARID5B mRNA (PMID 27188386)
- [NOG protein co-treated with Panobinostat co-treated with the compound co-treated with 4-(5-benzo(1,3)dioxol-5-yl-4-pyridin-2-yl-1H-imidazol-2-yl)benzamide] results in increased expression of ARID5B mRNA (PMID 27188386)
- [NOG protein co-treated with Phenylmercuric Acetate co-treated with the compound co-treated with 4-(5-benzo(1,3)dioxol-5-yl-4-pyridin-2-yl-1H-imidazol-2-yl)benzamide] results in increased expression of ARID5B mRNA (PMID 27188386)
- [NOG protein co-treated with trichostatin A co-treated with the compound co-treated with 4-(5-benzo(1,3)dioxol-5-yl-4-pyridin-2-yl-1H-imidazol-2-yl)benzamide] results in increased expression of ARID5B mRNA (PMID 27188386)
- [NOG protein co-treated with Valproic Acid co-treated with the compound co-treated with 4-(5-benzo(1,3)dioxol-5-yl-4-pyridin-2-yl-1H-imidazol-2-yl)benzamide] results in increased expression of ARID5B mRNA (PMID 27188386)
- [NOG protein co-treated with entinostat co-treated with the compound co-treated with 4-(5-benzo(1,3)dioxol-5-yl-4-pyridin-2-yl-1H-imidazol-2-yl)benzamide] results in decreased expression of ARK2C mRNA (PMID 27188386)
- [NOG protein co-treated with Phenylmercuric Acetate co-treated with the compound co-treated with 4-(5-benzo(1,3)dioxol-5-yl-4-pyridin-2-yl-1H-imidazol-2-yl)benzamide] results in decreased expression of ARK2C mRNA (PMID 27188386)
- [NOG protein co-treated with Valproic Acid co-treated with the compound co-treated with 4-(5-benzo(1,3)dioxol-5-yl-4-pyridin-2-yl-1H-imidazol-2-yl)benzamide] results in increased expression of ARK2N mRNA (PMID 27188386)
- [NOG protein co-treated with p-Chloromercuribenzoic Acid co-treated with the compound co-treated with 4-(5-benzo(1,3)dioxol-5-yl-4-pyridin-2-yl-1H-imidazol-2-yl)benzamide] results in decreased expression of ARL10 mRNA (PMID 27188386)
- [NOG protein co-treated with Phenylmercuric Acetate co-treated with the compound co-treated with 4-(5-benzo(1,3)dioxol-5-yl-4-pyridin-2-yl-1H-imidazol-2-yl)benzamide] results in decreased expression of ARL2 mRNA (PMID 27188386)
- [NOG protein co-treated with entinostat co-treated with the compound co-treated with 4-(5-benzo(1,3)dioxol-5-yl-4-pyridin-2-yl-1H-imidazol-2-yl)benzamide] results in decreased expression of ARL3 mRNA (PMID 27188386)
- [NOG protein co-treated with entinostat co-treated with the compound co-treated with 4-(5-benzo(1,3)dioxol-5-yl-4-pyridin-2-yl-1H-imidazol-2-yl)benzamide] results in decreased expression of ARL4C mRNA (PMID 27188386)
- [NOG protein co-treated with trichostatin A co-treated with the compound co-treated with 4-(5-benzo(1,3)dioxol-5-yl-4-pyridin-2-yl-1H-imidazol-2-yl)benzamide] results in decreased expression of ARL4C mRNA (PMID 27188386)
- [NOG protein co-treated with Vorinostat co-treated with the compound co-treated with 4-(5-benzo(1,3)dioxol-5-yl-4-pyridin-2-yl-1H-imidazol-2-yl)benzamide] results in decreased expression of ARL4C mRNA (PMID 27188386)
- [NOG protein co-treated with Valproic Acid co-treated with the compound co-treated with 4-(5-benzo(1,3)dioxol-5-yl-4-pyridin-2-yl-1H-imidazol-2-yl)benzamide] results in decreased expression of ARL5A mRNA (PMID 27188386)
- [NOG protein co-treated with entinostat co-treated with the compound co-treated with 4-(5-benzo(1,3)dioxol-5-yl-4-pyridin-2-yl-1H-imidazol-2-yl)benzamide] results in increased expression of ARL5B mRNA (PMID 27188386)
- [NOG protein co-treated with Phenylmercuric Acetate co-treated with the compound co-treated with 4-(5-benzo(1,3)dioxol-5-yl-4-pyridin-2-yl-1H-imidazol-2-yl)benzamide] results in decreased expression of ARL6IP6 mRNA (PMID 27188386)
- [NOG protein co-treated with methylmercuric chloride co-treated with the compound co-treated with 4-(5-benzo(1,3)dioxol-5-yl-4-pyridin-2-yl-1H-imidazol-2-yl)benzamide] results in increased expression of ARL8B mRNA (PMID 27188386)
- [NOG protein co-treated with Phenylmercuric Acetate co-treated with the compound co-treated with 4-(5-benzo(1,3)dioxol-5-yl-4-pyridin-2-yl-1H-imidazol-2-yl)benzamide] results in increased expression of ARL8B mRNA (PMID 27188386)
- [NOG protein co-treated with Valproic Acid co-treated with the compound co-treated with 4-(5-benzo(1,3)dioxol-5-yl-4-pyridin-2-yl-1H-imidazol-2-yl)benzamide] results in increased expression of ARL8B mRNA (PMID 27188386)
- [NOG protein co-treated with mercuric bromide co-treated with the compound co-treated with 4-(5-benzo(1,3)dioxol-5-yl-4-pyridin-2-yl-1H-imidazol-2-yl)benzamide] results in decreased expression of ARL9 mRNA (PMID 27188386)
- [NOG protein co-treated with p-Chloromercuribenzoic Acid co-treated with the compound co-treated with 4-(5-benzo(1,3)dioxol-5-yl-4-pyridin-2-yl-1H-imidazol-2-yl)benzamide] results in decreased expression of ARL9 mRNA (PMID 27188386)
- [NOG protein co-treated with Phenylmercuric Acetate co-treated with the compound co-treated with 4-(5-benzo(1,3)dioxol-5-yl-4-pyridin-2-yl-1H-imidazol-2-yl)benzamide] results in decreased expression of ARL9 mRNA (PMID 27188386)
- [NOG protein co-treated with Phenylmercuric Acetate co-treated with the compound co-treated with 4-(5-benzo(1,3)dioxol-5-yl-4-pyridin-2-yl-1H-imidazol-2-yl)benzamide] results in decreased expression of ARMC8 mRNA (PMID 27188386)
- [NOG protein co-treated with trichostatin A co-treated with the compound co-treated with 4-(5-benzo(1,3)dioxol-5-yl-4-pyridin-2-yl-1H-imidazol-2-yl)benzamide] results in decreased expression of ARMC8 mRNA (PMID 27188386)
- [NOG protein co-treated with Valproic Acid co-treated with the compound co-treated with 4-(5-benzo(1,3)dioxol-5-yl-4-pyridin-2-yl-1H-imidazol-2-yl)benzamide] results in decreased expression of ARMC8 mRNA (PMID 27188386)

Compound: dorsomorphin (MeSH C516138)
